# CBY_0654 regulon

Organism: Clostridium botulinum A str. ATCC 3502
Source: RegPrecise 3
Regulator type: Transcription factor
Size: 3 genes in 2 operons
Method: comparative genomics reconstruction; positions are relative to the first gene's start codon

Regulated operons:
Operon phzF-COG251 (TdcF)
  Site: TAATTGTCT-(3)-ATACAATTA at -100 (score 9.6)
  phzF (CBO2035): Phenazine biosynthesis protein PhzF
  COG251 (TdcF) (CBO2036): Putative translation initiation inhibitor, yjgF family
Operon CBY_0654
  Site: TAATTGTAT-(3)-AGACAATTA at -38 (score 9.6)
  CBY_0654 (CBO2034): Transcriptional regulator, GntR family domain / Aspartate aminotransferase (EC 2.6.1.1)

Regulator family: GntR/MocR
Regulator locus tag: CBO2034
Regulog: CBY_0654 - Clostridia-1
